Gene set: WILSON_NMF_CLUSTER_4
Species: Arabidopsis thaliana
Database: PlantGSEA
Description: Development related. Clusters defined by non-negative matrix factorization by Wilson et al (to be published)
Collection: other

Genes (410):
2-Cys Prx B, AAE14, ABC4, ACA1, ACP4, AGL87, ALB1, APG3, APL1, ARF12, AT1G01080, AT1G04420, AT1G04800, AT1G09750, AT1G11850, AT1G11860, AT1G12800, AT1G13650, AT1G14270, AT1G14345, AT1G15140, AT1G15180, AT1G15730, AT1G16080, AT1G20810,
AT1G21350, AT1G21500, AT1G22690, AT1G26220, AT1G29070, AT1G29660, AT1G32470, AT1G33811, AT1G36390, AT1G44000, AT1G44920, AT1G49380, AT1G49975, AT1G50450, AT1G51110, AT1G52220, AT1G52510, AT1G56050, AT1G56500, AT1G57770, AT1G60000, AT1G60590, AT1G62780, AT1G63610, AT1G64150,
AT1G64510, AT1G65230, AT1G66100, AT1G67700, AT1G69523, AT1G70200, AT1G70820, AT1G71500, AT1G73110, AT1G73530, AT1G73655, AT1G74070, AT1G74730, AT1G76450, AT1G80030, AT2G01870, AT2G03420, AT2G04039, AT2G04790, AT2G05310, AT2G10940, AT2G17972, AT2G21210, AT2G21385, AT2G21530,
AT2G24020, AT2G24060, AT2G25830, AT2G27680, AT2G28605, AT2G29180, AT2G29290, AT2G29310, AT2G29360, AT2G30695, AT2G32500, AT2G32640, AT2G33180, AT2G34510, AT2G34620, AT2G35410, AT2G36145, AT2G37660, AT2G42130, AT2G42220, AT2G43030, AT2G43560, AT2G44920, AT2G45180, AT3G05730,
AT3G07670, AT3G08740, AT3G08920, AT3G09050, AT3G09580, AT3G10060, AT3G11630, AT3G12685, AT3G12930, AT3G13120, AT3G15110, AT3G15520, AT3G16670, AT3G18680, AT3G19480, AT3G20230, AT3G22210, AT3G23700, AT3G25480, AT3G25660, AT3G25805, AT3G29185, AT3G45050, AT3G47070, AT3G47560,
AT3G47650, AT3G48420, AT3G54210, AT3G56010, AT3G59780, AT3G60370, AT3G61870, AT4G01310, AT4G02530, AT4G10060, AT4G11175, AT4G12830, AT4G16410, AT4G17560, AT4G17810, AT4G19530, AT4G24090, AT4G24750, AT4G24930, AT4G26370, AT4G27700, AT4G28080, AT4G28780, AT4G34090, AT4G34290,
AT4G34730, AT4G38840, AT4G39040, AT4G39970, AT5G01015, AT5G01590, AT5G02160, AT5G02710, AT5G07020, AT5G08050, AT5G08650, AT5G10690, AT5G14910, AT5G16030, AT5G17670, AT5G19940, AT5G22340, AT5G27290, AT5G27560, AT5G28500, AT5G28750, AT5G38290, AT5G38520, AT5G39080, AT5G42070,
AT5G42765, AT5G44520, AT5G46580, AT5G47190, AT5G48220, AT5G48490, AT5G51010, AT5G51110, AT5G51540, AT5G52780, AT5G52960, AT5G52970, AT5G53490, AT5G55220, AT5G56850, AT5G57170, AT5G57345, AT5G62140, AT5G63180, AT5G65220, AT5G66470, AT5G66520, ATPD, BBX14, BBX27,
BEE2, CA1, CA2, CAF2, CAO, CaS, CCB1, CCB3, CCB4, CEST, CHLI1, CHLI2, CHLM, CP33, CPN60B, Cpn60beta4, CPSRP54, CRB, CRD1, CRR1, CRR21, CRR3, CRR41, CRR6, CRR7,
CSP41A, CYCP2;1, CYP38, CYP97A3, DCF, DEG2, DEG5, DFD, DRT112, ECHID, EDA3, EGY2, emb1473, EMB1865, emb2184, EMB2247, emb2394, EMB269, emb2726, EMB3105, EMB3113, EMB3119, EMB3126, EMB3136, EMB3137,
EMB3143, ESM1, EXPA5, FAD5, FAD7, FBA1, FBA2, FBA5, FdC1, FdC2, FKBP13, FLA13, FLN1, FLN2, FNR2, FUG1, G4, G6PD1, GAPA-2, GAPB, GASA6, GATB, GDC1, GDCH, GER1,
GER3, GHS1, GLU1, GLYR2, GOX2, GS2, GSA2, GUN4, GUN5, HCEF1, HCF101, HCF106, HCF136, HCF244, HDA14, HEMC, HEME1, HEME2, Lhca5, Lhca6, LHCB2.3, LHCB3, LHCB4.2, LHCB6, LIL3:1,
LIP2, LPA3, LQY1, LrgB, LSMT-L, LUT1, MAP1C, MAP1D, MFP1, MRL1, NARA5, NDF5, NdhL, NdhN, NdhO, NDPK2, NEET, NPQ1, NPQ4, NTRC, OEP6, OHP, PAA1, PAM68, PCB2,
pde191, PDE329, PDF1B, PETE1, PGLP1, PGR3, PMDH2, PnsB1, PnsB2, PnsB3, PnsB4, PnsB5, PnsL1, PnsL2, PnsL3, PnsL4, POR C, PORB, PPD1, PPD5, PPD6, PPL1, PPT2, PRK, PRP2,
PRPL11, PRPL28, PRPL35, PRPS20, PRXQ, PSAD-1, PSAD-2, PSAE-1, PSAE-2, PSAH-1, PSAH2, PSAN, PSB27, PSB28, PSBO2, PSBQA, PSBTN, PSBY, PSI-P, PSRP2, PSRP3/1, PSRP4, PSRP5, PTAC13, PTAC14,
PTAC16, RBP31, RFC3, RHON1, ROC4, RPH1, RPL12-C, RPL15, RPL21C, RPL24, RPL27, RPL4, RPL9, RPS17, rps18, RPS9, RRF, SBPASE, SCO1, SECE1, SEP1, SIG2, SIG4, SIGF, SKL2,
SNG1, STOMAGEN, SULA, TAPX, Tic62, TL29, TROL, ty2, YCF37, ZKT
